Organism: Mus musculus

Receptors in cell-cell communication lists:
Drd1 (Dopamine receptor D1): listed by CellChatDB v2; Dopamine signalling; non-protein signaling; PMID 33750903, 35679960, 15521361
Drd2 (Dopamine receptor D2): listed by CellChatDB v2; Dopamine signalling; non-protein signaling; PMID 33750903, 35679960, 15521361
Drd3 (Dopamine receptor D3): listed by CellChatDB v2; Dopamine signalling; non-protein signaling; PMID 33750903, 35679960, 15521361
Drd4 (Dopamine receptor D4): listed by CellChatDB v2; Dopamine signalling; non-protein signaling; PMID 33750903, 35679960, 15521361
Drd5 (Dopamine receptor D5): listed by CellChatDB v2; Dopamine signalling; non-protein signaling; PMID 33750903, 35679960, 15521361

Ligand: Ddc+Slc18a2